Pathway: urea degradation
Organism: Prochlorococcus marinus (strain MIT 9215)

Class: Nitrogen metabolism

Sub-pathway: CO(2) and NH(3) from urea (urease route)
Step 1 of 1: Urease subunit gamma, gene ureA (P9215_09231), UniProt A8G4K7, EC 3.5.1.5
  urea + 2 H2O + H(+) = hydrogencarbonate + 2 NH4(+) [RHEA:20557]
  Location: Cytoplasm
  Evidence for the pathway: by sequence model
Step 1 of 1: Urease subunit beta, gene ureB (P9215_09241), UniProt A8G4K8, EC 3.5.1.5
  urea + 2 H2O + H(+) = hydrogencarbonate + 2 NH4(+) [RHEA:20557]
  Location: Cytoplasm
  Evidence for the pathway: by sequence model
Step 1 of 1: Urease subunit alpha, gene ureC (P9215_09251), UniProt A8G4K9, EC 3.5.1.5
  urea + 2 H2O + H(+) = hydrogencarbonate + 2 NH4(+) [RHEA:20557]
  Cofactors: Ni cation
  Location: Cytoplasm
  Evidence for the pathway: by sequence model
